A KEGG ortholog group

Functional classification
- KEGG Orthology (KO) > Brite Hierarchies > Protein families: signaling and cellular processes > Transporters
- Transporters > Solute carrier family (SLC) > SLC43: Na+-independent, system-L-like amino acid transporter
- Transporters > Major facilitator superfamily (MFS) > Organic acid transporters > L-Amino acid transporter-3 (LAT3) family (SLC43 family)

The ortholog described above: MFS transporter, LAT3 family, solute carrier family 43, member 2
KEGG ortholog K08229
Symbol: SLC43A2

Genes in model organisms
- Homo sapiens (human): SLC43A2
- Mus musculus (house mouse): Slc43a2
- Rattus norvegicus (rat): Slc43a2
- Danio rerio (zebrafish): slc43a2b

Cross-references
- TC: 2.A.1.44

References
- Bodoy S et al. Identification of LAT4, a novel amino acid transporter with system L activity. J Biol Chem 280:12002-11 (2005) doi:10.1074/jbc.M408638200
